ADP-ribosylation factor related protein 1
KEGG ortholog K07952
Symbol: ARFRP1

Functional classification
- KEGG Orthology (KO) > Brite Hierarchies > Protein families: genetic information processing > Membrane trafficking
- KEGG Orthology (KO) > Brite Hierarchies > Protein families: signaling and cellular processes > GTP-binding proteins
- Membrane trafficking > Endosome - Golgi transport > Arf GTPases and associated proteins > Arf GTPases
- GTP-binding proteins > Small (monomeric) G-proteins > Arf/Sar Family > Arp

Genes in model organisms
- Homo sapiens (human): ARFRP1
- Mus musculus (house mouse): Arfrp1
- Drosophila melanogaster (fruit fly): Arfrp1
- Caenorhabditis elegans (nematode): Y54E10BR.2
- Saccharomyces cerevisiae (budding yeast): ARL3
- Arabidopsis thaliana (thale cress): GB1
- Rattus norvegicus (rat): Arfrp1, Arfrp1-ps1
- Danio rerio (zebrafish): arfrp1
- Oryza sativa japonica (Japanese rice): 4333026, 4343932

References
- Setty SR et al. Golgi recruitment of GRIP domain proteins by Arf-like GTPase 1 is regulated by Arf-like GTPase 3. Curr Biol 13:401-4 (2003) doi:10.1016/S0960-9822(03)00089-7
